CHAF1 (CAF-1 Chromatin assembly factor I CHAF1A-B)
Signalling relations curated in SPIKE. Organism: Homo sapiens.

- Complex with members: CHAF1A, CHAF1B
- Interacts with: PCNA [PMID 19822659]